3'-Ribonucleotide (cpd01649) in ModelSEED biochemistry

formula C5H8O7PR, charge -2, mass 213.0; SMILES *[C@@H]1O[C@H](CO)[C@@H](OP(=O)([O-])[O-])[C@H]1O

Synonyms: 3'-Nucleoside monophosphate; 3'-Phosphomononucleotides; 3'-ribonucleotide(2-); a nucleoside 3'-phosphate

KEGG C02508, C03581, C03756; ChEBI 66949

Formed in:
- H2O + 2',3'-Cyclic nucleotide <=> H+ + 3'-Ribonucleotide (rxn49291)
Consumed in:
- H2O + 3'-Ribonucleotide <=> Phosphate + Ribonucleoside (rxn02195, EC 3.1.3.31, 3.1.3.6)